TAAR5 (Homo sapiens): relations recorded in Comparative Toxicogenomics Database
This database curates links between chemicals and genes. Its gene-to-gene pairs are inferred by rule, often only because both genes are linked to the same chemical, so the cited papers may not show a direct effect.

TAAR5 is affected by (+)-catechin [PMID 24763279]; 2,3,7,8-tetrachlorodibenzodioxine [PMID 21296121]; CGP 52608 [PMID 28238834]; Resveratrol [PMID 23557933]; benzo[a]pyrene [PMID 17879257, 27901495]; trimethylamine [PMID 23393561].
TAAR5 is in a complex with RORA.